SynGO synapse annotation of Igsf11
Organism: Rattus norvegicus
Type: Gene Ontology causal activity model
Rationale: Figure 1: expression of IgSF11 increases during rat brain development, is enriched in PSD biochemical fractions, interacts with PSD-95 (DLG4) in HEK293T cells and in vivo, co-localizes with PSD-95 at dendritic spines of cultured rat hippocampal neurons. Based on the known transmembrane topology of this protein (Figure 1a), "integral component of ... membrane" term was selected.. Experimental description: Results, Figure 1 legend: "(j) IgSF11 is targeted dendritic spines in a PDZ binding-dependent manner. In cultured rat hippocampal neurons transfected with PSD-95 + IgSF11 WT/ΔC3 (DIV14-17)" antibody: "MBP fusion proteins containing human IgSF11 (aa 262-430) were used for immunization of guinea pigs (2003), and peptides containing mouse IgSF11 (aa 399-427) were used to immunize guinea pigs (2067) and rabbits (2068 and 2070). The specificity of anti-IgSF11 antibodies (2003) was confirmed by immunoblot experiments using Igsf11-/- brain lysates."
Gene products: Igsf11

Annotated activities:
1. activity of Igsf11 [cell fractionation, cell-based assay, confocal microscopy, immunodetection assay, qualitative western immunoblotting: PMID 26595655]
   occurs in: postsynaptic density membrane (part of glutamatergic synapse (part of hippocampal formation)) [PMID 26595655]